MNXR171529: reaction in the MetaNetX namespace

Reaction: 1-octanoyl-sn-glycero-3-phosphocholine (MNXM70748) = 1-octanoyl-sn-glycero-2,3-cyclic phosphate (MNXM747388) + choline (MNXM90)
Mass and charge balanced.
Compounds:
- 1-octanoyl-sn-glycero-3-phosphocholine (MNXM70748; chebi:143866), C16H34NO7P, charge 0, SMILES CCCCCCCC(=O)OC[C@@H](O)COP(=O)([O-])OCC[N+](C)(C)C
- 1-octanoyl-sn-glycero-2,3-cyclic phosphate (MNXM747388; chebi:143876), C11H20O6P, charge -1, SMILES CCCCCCCC(=O)OC[C@@H]1COP(=O)([O-])O1
- choline (MNXM90; chebi:15354), C5H14NO, charge 1, SMILES C[N+](C)(C)CCO

The same reaction in each source database:
- Rhea 60612: 1-octanoyl-sn-glycero-3-phosphocholine = 1-octanoyl-sn-glycero-2,3-cyclic phosphate + choline
